# CDP-4-dehydro-6-deoxy-D-glucose
KEGG compound C01219

Properties:
* Formula: C15H23N3O15P2
* Exact mass: 547.0604
* Mol weight: 547.30

Reactions:
* CDP-glucose <=> CDP-4-dehydro-6-deoxy-D-glucose + H2O (R02426, EC 4.2.1.45)
* CDP-4-dehydro-3,6-dideoxy-D-glucose + NAD+ + H2O <=> CDP-4-dehydro-6-deoxy-D-glucose + NADH + H+ (R03391, EC 1.17.1.1)
* CDP-4-dehydro-3,6-dideoxy-D-glucose + NADP+ + H2O <=> CDP-4-dehydro-6-deoxy-D-glucose + NADPH + H+ (R03392, EC 1.17.1.1)

Pathways:
* O-Antigen nucleotide sugar biosynthesis (map00541)
* Metabolic pathways (map01100)
* Biosynthesis of nucleotide sugars (map01250)

Modules:
* CDP-Tyv biosynthesis, Glc-1P => CDP-Par => CDP-Tyv (M01029)
* CDP-Abe biosynthesis, Glc-1P => CDP-Abe (M01030)
* CDP-Asc biosynthesis, Glc-1P => CDP-Asc (M01031)

Cross-references:
* PubChem: 4441
* ChEBI: 139396
* J-GLOBAL: J679.102F
